Pathway: L-arginine biosynthesis
Organism: Cereibacter sphaeroides (strain ATCC 17025 / ATH 2.4.3) (Rhodobacter sphaeroides)

Class: Amino-acid biosynthesis

Sub-pathway: L-arginine from L-ornithine and carbamoyl phosphate
Step 2 of 3: Argininosuccinate synthase, gene argG (Rsph17025_2650), UniProt A4WVX3, EC 6.3.4.5
  L-citrulline + L-aspartate + ATP = 2-(N(omega)-L-arginino)succinate + AMP + diphosphate + H(+) [RHEA:10932]
  Location: Cytoplasm
  Evidence for the pathway: by sequence model
Step 3 of 3: Argininosuccinate lyase, gene argH (Rsph17025_2445), UniProt A4WVB9, EC 4.3.2.1
  2-(N(omega)-L-arginino)succinate = fumarate + L-arginine [RHEA:24020]
  Location: Cytoplasm
  Evidence for the pathway: by sequence model

Sub-pathway: N(2)-acetyl-L-ornithine from L-glutamate
Step 2 of 4: Acetylglutamate kinase, gene argB (Rsph17025_2865), UniProt A4WWI7, EC 2.7.2.8
  N-acetyl-L-glutamate + ATP = N-acetyl-L-glutamyl 5-phosphate + ADP [RHEA:14629]
  Location: Cytoplasm
  Evidence for the pathway: by sequence model
Step 3 of 4: N-acetyl-gamma-glutamyl-phosphate reductase, gene argC (Rsph17025_0898), UniProt A4WQY7, EC 1.2.1.38
  N-acetyl-L-glutamate 5-semialdehyde + phosphate + NADP(+) = N-acetyl-L-glutamyl 5-phosphate + NADPH + H(+) [RHEA:21588]
  Location: Cytoplasm
  Evidence for the pathway: by sequence model
